Pathway figure: Oxytocin signaling brain pathway
Paper: Oxytocin and Vasopressin Gene Expression in the Brain as Potential Biomarkers for Cannabidiol Therapeutic Efficacy. Christa M. Frodella, et al. Biomedicines. 2024 Jun;12(6). PMC11200880, F1
Candidate Homo sapiens genes, from OCR of the figure and alias matching: OXT, SLC12A5, TRPV1, EGFR, OXTR, KCNJ13, MAPK7, RAF1, MARK1, TLR4, EIF2A, RGS2, ADCYAP1

Caption: Oxytocin signaling brain pathway. The signaling pathway for the comparison, EAE/CBD asymptomatic vs. EAE/CBD symptomatic, was generated from IPA. Oxytocin was significantly increased (red) in CBD-treated asymptomatic mice, which is predicted to lead to downstream decreases (green) in tumor necrosis factor (TNF), interleukin-1B (IL1B), inflammasome, and PI3K. CO, corn oil (vehicle)
